lithocholic acid acetate
Danio rerio, Comparative Toxicogenomics Database, MeSH C502354

Interactions in context:
- lithocholic acid acetate binds to and results in increased activity of VDRA protein (PMID 21291553)
